Pathway figure: Biological determinants of radioresistance and their remediation in pancreatic cancer
Paper: Biological determinants of radioresistance and their remediation in pancreatic cancer. Parthasarathy Seshacharyulu, et al. Biochim Biophys Acta. ;1868(1):69-92. PMC5548591, Figure 3

Caption: Three distinct mechanisms contribute to the EGFR-mediated radioresistance in cancer cells (a) In response to irradiation, EGFR activity is induced in a ligand-independent manner which in turn leads to activation of downstream signaling which is primarily involved in the DNA repair mechanism. The putative nuclear localization sequence (NLS) present in the EGFR can be recognized by karyopherin further leading to nuclear import. In the nucleus, EGFR physically interacts with the catalytic subunit of DNA-dependent protein kinase (DNA-PKCs) to regulate the non-homologous end joining DNA repair pathway. (b) As a consequence of IR, EGFR autophosphorylates and activates its corresponding downstream signaling cascades, such as PI3K/AKT and RAS/RAF/ERK pathways to regulate survival signaling (indirectly inhibiting apoptosis) and directly promoting proliferation of irradiated cells. (c) The phosphorylated tyrosine residues in EGFR can also function as an adaptor molecule for the JAK/STAT pathway.
